MNXR129768: diamine oxidase

Reaction: N-(3-Aminopropyl)aminopropanal + NH4(+) + H2O2 = norspermidine + O2 + H2O
Not balanced or not checked.
Compounds:
- N-(3-Aminopropyl)aminopropanal (MNXM168388; sabiorkM:25401)
- NH4(+) (MNXM729302; chebi:28938), H4N, charge 1, SMILES [H][N+]([H])([H])[H]
- H2O2 (MNXM732620; chebi:16240), H2O2, charge 0, SMILES [H]OO[H]
- norspermidine (MNXM2217; chebi:57920), C6H20N3, charge 3, SMILES [NH3+]CCC[NH2+]CCC[NH3+]
- O2 (MNXM735438; chebi:15379), O2, charge 0, SMILES O=O
- H2O (WATER; mnx:WATER), H2O, charge 0, SMILES [H]O[H]
EC numbers: 1.4.3.22 (diamine oxidase)

The same reaction in each source database:
- SABIO-RK 10493: H2O + O2 + Bis(3-aminopropyl)amine = NH3 + H2O2 + N-(3-Aminopropyl)aminopropanal
